Organism: Homo sapiens
Source: CollecTRI2
Regulator class: DNA-binding transcription factor
Content: signed links from curated resources and from text mining of abstracts (ExTRI2); counts in brackets are statements of an increase or a decrease

Activated targets (17):
- ADAMTS4 (ADAM metallopeptidase with thrombospondin type 1 motif 4): ExTRI2; PMID 34277699
- CCND1 (cyclin D1): ExTRI2 (2 up, 0 down); PMID 28979806
- CCNE1 (cyclin E1): ExTRI2 (2 up, 0 down); PMID 28979806
- DNMT3A (DNA methyltransferase 3 alpha): ExTRI2; PMID 37614427
- FZD6 (frizzled class receptor 6): ExTRI2 (2 up, 0 down); PMID 34564982
- HMGA2 (high mobility group AT-hook 2): ExTRI2; PMID 30536950
- IL1B (interleukin 1 beta): ExTRI2; PMID 34277699
- IL6 (interleukin 6): ExTRI2; PMID 34277699
- KRT38 (keratin 38): ExTRI2; PMID 30139327
- LAMB2 (laminin subunit beta 2): SIGNOR (2 up, 0 down); PMID 10835276
- MMP3 (matrix metallopeptidase 3): ExTRI2; PMID 34277699
- SOAT1 (sterol O-acyltransferase 1): ExTRI2; PMID 26321246
- SPI1 (Spi-1 proto-oncogene): ExTRI2, TRRUST (2 up, 2 down); PMID 18076876, 18692240
- SPIB (Spi-B transcription factor): ExTRI2; PMID 18692240
- TIMM13 (translocase of inner mitochondrial membrane 13): ExTRI2 (3 up, 0 down); PMID 37407582
- TNF (tumor necrosis factor): ExTRI2; PMID 34277699
- ZNF521 (zinc finger protein 521): ExTRI2, GOA (3 up, 0 down); PMID 27506447

Repressed targets (15):
- ACAN (aggrecan): ExTRI2; PMID 34277699
- ADAMTS5 (ADAM metallopeptidase with thrombospondin type 1 motif 5): ExTRI2; PMID 34277699
- CASP3 (caspase 3): ExTRI2 (0 up, 4 down); PMID 29168599
- CCL2 (C-C motif chemokine ligand 2): ExTRI2; PMID 38057852
- CCL5 (C-C motif chemokine ligand 5): ExTRI2; PMID 38057852
- CXCL10 (C-X-C motif chemokine ligand 10): ExTRI2; PMID 38057852
- DSG4 (desmoglein 4): ExTRI2, TRRUST, SIGNOR, GEREDB (0 up, 6 down); PMID 19683850
- ELF1 (E74 like ETS transcription factor 1): ExTRI2; PMID 18692240
- ERG (ETS transcription factor ERG): ExTRI2; PMID 18692240
- FOXN1 (forkhead box N1): ExTRI2, SIGNOR (3 up, 1 down); PMID 21191399
- HBB (hemoglobin subunit beta): GEREDB; PMID 18076876
- IFNB1 (interferon beta 1): ExTRI2; PMID 38057852
- KRT1 (keratin 1): ExTRI2; PMID 30139327
- KRT2 (keratin 2): ExTRI2; PMID 30139327
- PTEN (phosphatase and tensin homolog): ExTRI2 (1 up, 1 down); PMID 31066051

Targets with no sign in the literature, given a positive sign by the database's default rules (10):
- CDKN3 (cyclin dependent kinase inhibitor 3): ExTRI2; PMID 20650845
- CRIPTO3 (cripto, EGF-CFC family member 3): ExTRI2; PMID 17125961
- CRISP3 (cysteine rich secretory protein 3): ExTRI2; PMID 16382673
- FOXQ1 (forkhead box Q1): ExTRI2; PMID 16835220
- KRT32 (keratin 32): ExTRI2; PMID 16292560, 22583695
- KRT35 (keratin 35): ExTRI2; PMID 16292560, 22583695
- LMNB2 (lamin B2): ExTRI2; PMID 20693533, 19182517
- MCM4 (minichromosome maintenance complex component 4): ExTRI2; PMID 19182517
- SATB1 (SATB homeobox 1): ExTRI2; PMID 31564901
- TOP1 (DNA topoisomerase I): ExTRI2; PMID 19182517

Regulator: HOXC13 (homeobox C13)
